PCAT4 (Homo sapiens): relations recorded in Comparative Toxicogenomics Database

PCAT4 is affected by benzo[a]pyrene [PMID 27901495]; valproic acid [PMID 29154799].